A drug

[Properties]
* Component: dl-Camphor, Capsicum extract, Methyl salicylate

[Efficacy]
* Analgesic, Anti-inflammatory

The drug described above: dl-Camphor, capsicum extract and methyl salicylate
KEGG drug D08723
Also called: Rakool (TN)

[Classification]
* Therapeutic category of drugs in Japan > 2  Agents affecting individual organs > 26  Epidermides > 264  Analgesics, anti-itchings, astringents, anti-inflammatory agents > 2649  Others

[Comment]
* Therapeutic category: 2649
* Product: D08723<JP>

[Cross-references]
* PubChem: 96025406
